Redasemtide trifluoroacetate (JAN)
KEGG drug D11660

Properties:
  Formula: C224H351N65O64S3. (C2HF3O2)x

Efficacy:
  Stroke treatment

Targets:
  HMGB1

Pathways of the targets:
  Necroptosis (hsa04217)
  Neutrophil extracellular trap formation (hsa04613)

Comment:
  human high mobility group protein B1 analog

Cross-references:
  PubChem: 405226527
